Reaction: 2 oxidized [2Fe-2S]-[putidaredoxin] (MNXM1090840) + (1R,4R,5R)-5-hydroxycamphor (MNXM1369750) + H2O (WATER) = 2 reduced [2Fe-2S]-[putidaredoxin] (MNXM1090841) + (1R,4R)-camphor (MNXM732948) + O2 (MNXM735438)
Not balanced or not checked.
Compounds:
- oxidized [2Fe-2S]-[putidaredoxin] (MNXM1090840; rheaG:14157)
- (1R,4R,5R)-5-hydroxycamphor (MNXM1369750; chebi:15398), C10H16O2, charge 0, SMILES CC1(C)[C@H]2CC(=O)[C@]1(C)C[C@H]2O
- H2O (WATER; mnx:WATER), H2O, charge 0, SMILES [H]O[H]
- reduced [2Fe-2S]-[putidaredoxin] (MNXM1090841; rheaG:14158)
- (1R,4R)-camphor (MNXM732948; chebi:15396), C10H16O, charge 0, SMILES CC1(C)[C@@H]2CC[C@@]1(C)C(=O)C2
- O2 (MNXM735438; chebi:15379), O2, charge 0, SMILES O=O

The same reaction in each source database:
- Rhea: 2 reduced [2Fe-2S]-[putidaredoxin] + (1R,4R)-camphor + O2 + 2 H(+) = (1R,4R,5R)-5-hydroxycamphor + 2 oxidized [2Fe-2S]-[putidaredoxin] + H2O

Names: camphor 5-monooxygenase
EC numbers: 1.14.15.1 (camphor 5-monooxygenase)
Source identifiers: Rhea 13525
MetaNetX MNXR165603
